S-adenosyl-L-methionine:L-tryptophan 2-C-methyltransferase
KEGG reaction R08547

## Equation
S-Adenosyl-L-methionine + L-Tryptophan <=> S-Adenosyl-L-homocysteine + L-2-Methyltryptophan

## Compounds
  S-Adenosyl-L-methionine (C00019, C15H22N6O5S)
  S-Adenosyl-L-homocysteine (C00021, C14H20N6O5S)
  L-Tryptophan (C00078, C11H12N2O2)
  L-2-Methyltryptophan (C16831, C12H14N2O2)

## Substrate-product pairs
  S-Adenosyl-L-methionine / S-Adenosyl-L-homocysteine (RC00003)
  L-Tryptophan / L-2-Methyltryptophan (RC02140)

## Enzymes
  tryptophan 2-C-methyltransferase (EC 2.1.1.106)

## Orthologs
  tryptophan 2-C-methyltransferase (tsrM, K21551)

## Comment
  two-step reaction (see R13409+R13182)

## Cross-references
  RHEA: 17324
